Organism: Shewanella sp. (strain MR-7)

Sub-pathway: sulfite from sulfate
Step 1 of 3: Sulfate adenylyltransferase subunit 2, gene cysD (Shewmr7_0900), UniProt Q0HYA6, EC 2.7.7.4
  sulfate + ATP + H(+) = adenosine 5'-phosphosulfate + diphosphate [RHEA:18133]
  Function: With CysN forms the ATP sulfurylase (ATPS) that catalyzes the adenylation of sulfate producing adenosine 5'-phosphosulfate (APS) and diphosphate, the first enzymatic step in sulfur assimilation pathway. APS synthesis involves the formation of a high-energy phosphoric-sulfuric acid anhydride bond driven by GTP hydrolysis by CysN coupled to ATP hydrolysis by CysD.
  Evidence for the pathway: by sequence model
Step 2 of 3: Adenylyl-sulfate kinase, gene cysC (Shewmr7_0903), UniProt Q0HYA3, EC 2.7.1.25
  adenosine 5'-phosphosulfate + ATP = 3'-phosphoadenylyl sulfate + ADP + H(+) [RHEA:24152]
  Function: Catalyzes the synthesis of activated sulfate.
  Evidence for the pathway: by sequence model

Sub-pathway: hydrogen sulfide from sulfite (NADPH route)
Step 1 of 1: Sulfite reductase [NADPH] hemoprotein beta-component, gene cysI (Shewmr7_0893), UniProt Q0HYB3, EC 1.8.1.2
  hydrogen sulfide + 3 NADP(+) + 3 H2O = sulfite + 3 NADPH + 4 H(+) [RHEA:13801]
  Cofactors: siroheme, [4Fe-4S] cluster
  Function: Component of the sulfite reductase complex that catalyzes the 6-electron reduction of sulfite to sulfide. This is one of several activities required for the biosynthesis of L-cysteine from sulfate.
  Evidence for the pathway: by sequence model
Step 1 of 1: Sulfite reductase [NADPH] flavoprotein alpha-component, gene cysJ (Shewmr7_0892), UniProt Q0HYB4, EC 1.8.1.2
  hydrogen sulfide + 3 NADP(+) + 3 H2O = sulfite + 3 NADPH + 4 H(+) [RHEA:13801]
  Cofactors: FAD, FMN
  Function: Component of the sulfite reductase complex that catalyzes the 6-electron reduction of sulfite to sulfide. This is one of several activities required for the biosynthesis of L-cysteine from sulfate. The flavoprotein component catalyzes the electron flow from NADPH -> FAD -> FMN to the hemoprotein component.
  Evidence for the pathway: by sequence model

Pathway: hydrogen sulfide biosynthesis (sulfur metabolism) in Shewanella sp. (strain MR-7).
